Pathway figure: Navigating Hope and Illness Cognition in Advanced Ovarian Cancer Patients: A CSM‐Based Phenomenological Study
Paper: Navigating Hope and Illness Cognition in Advanced Ovarian Cancer Patients: A CSM‐Based Phenomenological Study. Yun Long, et al. Psychooncology. 2026 Jun 12;35(6). PMC13263711, F2

Caption: Illness cognition to hope maintenance pathway model in advanced ovarian cancer
